Organism: Bacillus subtilis 168
Source: SubtiWiki

Genes in order:
1. yolD (BSU_21510): unknown
2. uvrX (BSU_21500): UV-damage repair protein

Repressed by: lexA

Operon: yolD to uvrX operon
